A compound

## Properties
Formula: C10H13N5
Exact mass: 203.1171
Mol weight: 203.24

Name of this compound: Triacanthine
KEGG compound C08435

## Cross-references
CAS: 10091-84-6
PubChem: 10630
ChEBI: 182162 9658
PDB-CCD: L21[PDBj]
NIKKAJI: J38.554I
